Reaction: (E)-4-coumaroyl-CoA (MNXM1363816) + Anthocyanidin 3-O-beta-D-glucoside (MNXM738239) = CoA (MNXM727276) + an anthocyanidin 3-O-[6-O-(4-hydroxycinnamoyl)-beta-D-glucoside] (MNXM97210)
Mass and charge balanced.
Compounds:
- (E)-4-coumaroyl-CoA (MNXM1363816; chebi:85008), C30H38N7O18P3S, charge -4, SMILES CC(C)(COP(=O)([O-])OP(=O)([O-])OC[C@H]1O[C@@H](N2C=NC3=C2N=CN=C3N)[C@H](O)[C@@H]1OP(=O)([O-])[O-])[C@@H](O)C(=O)NCCC(=O)NCCSC(=O)/C=C/C1=CC=C(O)C=C1
- Anthocyanidin 3-O-beta-D-glucoside (MNXM738239; seedM:cpd19166), C21H18O10*2, charge 0, SMILES [*]C1=CC(C2=C(O[C@@H]3O[C@H](CO)[C@@H](O)[C@H](O)[C@H]3O)C=C3C(=O)C=C(O)C=C3O2)=CC([*])=C1O
- CoA (MNXM727276; chebi:57287), C21H32N7O16P3S, charge -4, SMILES CC(C)(COP(=O)([O-])OP(=O)([O-])OC[C@H]1O[C@@H](N2C=NC3=C2N=CN=C3N)[C@H](O)[C@@H]1OP(=O)([O-])[O-])[C@@H](O)C(=O)NCCC(=O)NCCS
- an anthocyanidin 3-O-[6-O-(4-hydroxycinnamoyl)-beta-D-glucoside] (MNXM97210; chebi:71505), C30H24O12*2, charge 0, SMILES [*]C1=CC(C2=[O+]C3=C(C=C2O[C@@H]2O[C@H](COC(=O)C=CC4=CC=C(O)C=C4)[C@@H](O)[C@H](O)[C@H]2O)C([O-])=CC(O)=C3)=CC([*])=C1O

The same reaction in each source database:
- ModelSEED: 4-Coumaroyl-CoA + Anthocyanidin 3-O-beta-D-glucoside = CoA + Anthocyanidin 3-O-[6-O-(4-hydroxycinnamoyl)-beta-D-glucoside]

Names: 4-hydroxycinnamoyl-CoA:anthocyanin-3-O-glucoside 6''-O-acyltransferase

Source identifiers: ModelSEED rxn40095
MetaNetX MNXR183323
